Reaction: GTP + Kanamycin A <-> GDP + Kanamycin A phosphate (SABIO-RK)

Enterococcus faecalis: Phosphotransferases with an alcohol group as acceptor (EC 2.7.1).
  - Kanamycin A + GTP => GDP + Kanamycin A phosphate; rate law Michaelis-Menten; recombinant; pH 8, 36 °C; kcat/Km(GTP) 3.6e+04 M^-1 s^-1, concentration(Kanamycin A) 0.0001 M, Km(GTP) 3.74e-06 ± 4.7e-07 M, kcat 0.13 ± 0.01 s^-1
  - GTP + Kanamycin A => Kanamycin A phosphate + GDP; rate law Michaelis-Menten; recombinant; pH 8, 36 °C; concentration(Kanamycin A) 0.0001 M, kcat 0.08 ± 0 s^-1, kcat/Km(GTP) 1e+04 M^-1 s^-1, Km(GTP) 7.87e-06 ± 1.32e-06 M